Reaction catalysed:
- 1,2-dihydroxy-5-(methylsulfanyl)pent-1-en-3-one + O2 = 3-(methylsulfanyl)propanoate + CO + formate + 2 H(+)
Rhea reactions: 1,2-dihydroxy-5-(methylsulfanyl)pent-1-en-3-one + O2 = 3-(methylsulfanyl)propanoate + CO + formate + 2 H(+) (RHEA:14161)
Cofactors recorded on its proteins: Fe(2+) (158), Ni(2+) (158), Mg(2+) (1), Mn(2+) (1), Co(2+) (1)
Pathways recorded on its proteins:
- Amino-acid biosynthesis; L-methionine biosynthesis via salvage pathway; L-methionine from S-methyl-5-thio-alpha-D-ribose 1-phosphate (158)

Swiss-Prot proteins (158 in 144 organisms):
- Acidiphilium cryptum (strain JF-5): mtnD (A5FUG5)
- Ajellomyces capsulatus (strain G186AR / H82 / ATCC MYA-2454 / RMSCC 2432) (Darling's disease fungus) (Histoplasma capsulatum): ADI1 (C0NZU2)
- Alcanivorax borkumensis (strain ATCC 700651 / DSM 11573 / NCIMB 13689 / SK2): mtnD (Q0VPK4)
- Aquifex aeolicus (strain VF5): mtnD (O67785)
- Arabidopsis thaliana (Mouse-ear cress): ARD1 (O48707), ARD2 (Q8GXE2), ARD3 (Q8W108), ARD4 (Q8H185)
- Aspergillus fumigatus (strain ATCC MYA-4609 / CBS 101355 / FGSC A1100 / Af293) (Neosartorya fumigata): adi1 (Q4WDE1)
- Aspergillus nidulans (strain FGSC A4 / ATCC 38163 / CBS 112.46 / NRRL 194 / M139) (Emericella nidulans): adi1 (Q5AQA3)
- Bacillus anthracis: mtnD (Q81MI9)
- Bacillus cereus (strain ATCC 10987 / NRS 248): mtnD (Q731Q9)
- Bacillus cereus (strain ATCC 14579 / DSM 31 / CCUG 7414 / JCM 2152 / NBRC 15305 / NCIMB 9373 / NCTC 2599 / NRRL B-3711): mtnD (Q819E5)
- Bacillus cereus (strain ZK / E33L): mtnD (Q635P0)
- Bacillus cytotoxicus (strain DSM 22905 / CIP 110041 / 391-98 / NVH 391-98): mtnD (A7GS63)
- Bacillus licheniformis (strain ATCC 14580 / DSM 13 / JCM 2505 / CCUG 7422 / NBRC 12200 / NCIMB 9375 / NCTC 10341 / NRRL NRS-1264 / Gibson 46): mtnD (Q65KJ6)
- Bacillus mycoides (strain KBAB4) (Bacillus weihenstephanensis): mtnD (A9VFE2)
- Bacillus pumilus (strain SAFR-032): mtnD (A8FCH1)
- Bacillus subtilis (strain 168): mtnD (O31669)
- Bacillus thuringiensis (strain Al Hakam): mtnD (A0RI45)
- Bacillus thuringiensis subsp. konkukian (strain 97-27): mtnD (Q6HEC6)
- Bacillus velezensis (strain DSM 23117 / BGSC 10A6 / LMG 26770 / FZB42) (Bacillus amyloliquefaciens subsp. plantarum): mtnD (A7Z3X7)
- Bos taurus (Bovine): ADI1 (Q3ZBL1)
- Bradyrhizobium sp. (strain BTAi1 / ATCC BAA-1182): mtnD (A5EES7)
- Branchiostoma floridae (Florida lancelet) (Amphioxus): BRAFLDRAFT_119977 (C3ZAH2)
- Caenorhabditis briggsae: CBG00142 (A8WMD5), CBG13458 (A8XHQ1)
- Candida albicans (strain SC5314 / ATCC MYA-2876) (Yeast): ADI1 (Q59WJ5)
- Candida albicans (strain WO-1) (Yeast): ADI1 (C4YCU0)
- Ciona intestinalis (Transparent sea squirt) (Ascidia intestinalis): F6W3G8
- Citrobacter koseri (strain ATCC BAA-895 / CDC 4225-83 / SGSC4696): mtnD (A8ANI2)
- Coprinopsis cinerea (strain Okayama-7 / 130 / ATCC MYA-4618 / FGSC 9003) (Inky cap fungus) (Hormographiella aspergillata): ADI1-1 (A8N4R7), ADI1-2 (A8N4R8)
- Cronobacter sakazakii (Enterobacter sakazakii): mtnD (Q3ZV00)
- Cronobacter sakazakii (strain ATCC BAA-894) (Enterobacter sakazakii): mtnD (A7MK12)
- Cryptococcus deneoformans (strain JEC21 / ATCC MYA-565) (Cryptococcus neoformans var. neoformans serotype D): ADI1 (Q5KD76)
- Danio rerio (Zebrafish) (Brachydanio rerio): adi1 (Q6PBX5)
- Delftia acidovorans (strain DSM 14801 / SPH-1): mtnD (A9BVZ7)
- Dictyostelium discoideum (Social amoeba): adi1 (Q54ER6)
- Drosophila melanogaster (Fruit fly): Adi1 (Q6AWN0)
- Drosophila pseudoobscura pseudoobscura (Fruit fly): GA16655 (Q2LZI9)
- Enterobacter sp. (strain 638): mtnD (A4W7Z2)
- Erwinia tasmaniensis (strain DSM 17950 / CFBP 7177 / CIP 109463 / NCPPB 4357 / Et1/99): mtnD (B2VIR1)
- Exiguobacterium artemiae (strain DSM 17290 / CCUG 55495 / CIP 109462 / JCM 13490 / 255-15) (Exiguobacterium sibiricum): mtnD (B1YIX9)
- Frankia alni (strain DSM 45986 / CECT 9034 / ACN14a): mtnD (Q0RQV5)
- Fusarium vanettenii (strain ATCC MYA-4622 / CBS 123669 / FGSC 9596 / NRRL 45880 / 77-13-4) (Fusarium solani subsp. pisi): ADI1 (C7Z9Z4)
- Gallus gallus (Chicken): ADI1 (Q5ZL43)
- Geobacillus kaustophilus (strain HTA426): mtnD (Q5L1D9)
- Geobacillus thermodenitrificans (strain NG80-2): mtnD (A4ILL8)
- Gluconacetobacter diazotrophicus (strain ATCC 49037 / DSM 5601 / CCUG 37298 / CIP 103539 / LMG 7603 / PAl5): mtnD (A9H8G4)
- Gluconobacter oxydans (strain 621H) (Gluconobacter suboxydans): mtnD (Q5FRJ2)
- Granulibacter bethesdensis (strain ATCC BAA-1260 / CGDNIH1): mtnD (Q0BPT8)
- Hahella chejuensis (strain KCTC 2396): mtnD (Q2SKZ1)
- Heterostelium pallidum (strain ATCC 26659 / Pp 5 / PN500) (Cellular slime mold) (Polysphondylium pallidum): ADI1 (D3BH90)
- Homo sapiens (Human): ADI1 (Q9BV57)
- Hydrogenobaculum sp. (strain Y04AAS1): mtnD (B4U606)
- Ixodes scapularis (Black-legged tick) (Deer tick): IscW_ISCW007295 (B7PRF6)
- Klebsiella oxytoca: mtnD (Q9ZFE7)
- Klebsiella pneumoniae subsp. pneumoniae (strain ATCC 700721 / MGH 78578): mtnD (A6T672)
- Leishmania braziliensis: LBRM_20_5150 (E9AIE8)
- Leishmania infantum: LINJ_20_0980 (A4HYT9)
- Leishmania major: LMJF_20_0970 (Q4QCU9)
- Leptospira biflexa serovar Patoc (strain Patoc 1 / ATCC 23582 / Paris): mtnD (B0SP94)
- Leptospira biflexa serovar Patoc (strain Patoc 1 / Ames): mtnD (B0SFU6)
- Leptospira borgpetersenii serovar Hardjo-bovis (strain JB197): mtnD (Q04NC2)
- Leptospira borgpetersenii serovar Hardjo-bovis (strain L550): mtnD (Q04WK1)
- Leptospira interrogans serogroup Icterohaemorrhagiae serovar Lai (strain 56601): mtnD (Q8EXC0)
- Leptospira interrogans serogroup Icterohaemorrhagiae serovar copenhageni (strain Fiocruz L1-130): mtnD (Q75FG2)
- Macaca mulatta (Rhesus macaque): ADI1 (F6QS54)
- Marinobacter nauticus (strain ATCC 700491 / DSM 11845 / VT8) (Marinobacter aquaeolei): mtnD (A1TZ35)
- Metarhizium robertsii (strain ARSEF 23 / ATCC MYA-3075) (Metarhizium anisopliae (strain ARSEF 23)): ADI1 (E9EUE8)
- Methylococcus capsulatus (strain ATCC 33009 / NCIMB 11132 / Bath): mtnD (Q60AP8)
- Microcystis aeruginosa: mtnD (A8YMJ4)
- Microcystis aeruginosa (strain NIES-843 / IAM M-2473): mtnD (B0JUK9)
- Monodelphis domestica (Gray short-tailed opossum): ADI1 (F7FKV1)
- Monosiga brevicollis (Choanoflagellate): 12562 (A9VCM7)
- Mus musculus (Mouse): Adi1 (Q99JT9)
- Neurospora crassa (strain ATCC 24698 / 74-OR23-1A / CBS 708.71 / DSM 1257 / FGSC 987): adi1 (Q7RXR1)
- Nocardia farcinica (strain IFM 10152): mtnD1 (Q5YZV0), mtnD2 (Q5YQZ5)
- Nostoc sp. (strain PCC 7120 / SAG 25.82 / UTEX 2576): mtnD (Q8YTJ3)
- Oryza sativa subsp. indica (Rice): ARD1 (A2Z7C4), ARD2 (A2XCT8)
- Oryza sativa subsp. japonica (Rice): ARD1 (A1L4T4), ARD2 (Q10RE5), ARD3 (Q7XNS7), ARD4 (Q7XEJ5)
- Parastagonospora nodorum (strain SN15 / ATCC MYA-4574 / FGSC 10173) (Glume blotch fungus) (Phaeosphaeria nodorum): ADI1 (Q0UG91)
- Parasynechococcus marenigrum (strain WH8102): mtnD (Q7U8G6)
- Parvibaculum lavamentivorans (strain DS-1 / DSM 13023 / NCIMB 13966): mtnD (A7HU87)
- Pectobacterium atrosepticum (strain SCRI 1043 / ATCC BAA-672) (Erwinia carotovora subsp. atroseptica): mtnD1 (Q6D2V8), mtnD2 (Q6D1G3)
- Pediculus humanus subsp. corporis (Body louse): Phum_PHUM616140 (E0W481)
- Physcomitrium patens (Spreading-leaved earth moss) (Physcomitrella patens): PHYPADRAFT_128349 (A9SDW6), PHYPADRAFT_134384 (A9SS00), PHYPADRAFT_164159 (A9SCJ6)
- Picosynechococcus sp. (strain ATCC 27264 / PCC 7002 / PR-6) (Agmenellum quadruplicatum): mtnD (B1XPT2)
- Prochlorococcus marinus (strain MIT 9303): mtnD (A2CBN5)
- Prochlorococcus marinus (strain MIT 9313): mtnD (Q7V8X5)
- Pseudomonas aeruginosa (strain ATCC 15692 / DSM 22644 / CIP 104116 / JCM 14847 / LMG 12228 / 1C / PRS 101 / PAO1): mtnD (Q9I341)
- Pseudomonas aeruginosa (strain UCBPP-PA14): mtnD (Q02KH4)
- Pseudomonas fluorescens (strain ATCC BAA-477 / NRRL B-23932 / Pf-5): mtnD (Q4K8J5)
- Pseudomonas fluorescens (strain Pf0-1): mtnD (Q3KFI8)
- Pseudomonas paraeruginosa (strain DSM 24068 / PA7) (Pseudomonas aeruginosa (strain PA7)): mtnD (A6V7A7)
- Pseudomonas savastanoi pv. phaseolicola (strain 1448A / Race 6) (Pseudomonas syringae pv. phaseolicola (strain 1448A / Race 6)): mtnD (Q48KM7)
- Pseudomonas syringae pv. syringae (strain B728a): mtnD (Q4ZVB9)
- Pseudomonas syringae pv. tomato (strain ATCC BAA-871 / DC3000): mtnD (Q884P2)
- Puccinia graminis f. sp. tritici (strain CRL 75-36-700-3 / race SCCL) (Black stem rust fungus): ADI1 (E3KY53)
- Rattus norvegicus (Rat): Adi1 (Q562C9)
- Rhodopseudomonas palustris (strain ATCC BAA-98 / CGA009): mtnD (Q6N7A6)
- Rhodopseudomonas palustris (strain TIE-1): mtnD (B3QG72)
- Saccharomyces cerevisiae (strain ATCC 204508 / S288c) (Baker's yeast): ADI1 (Q03677)
- Saccharopolyspora erythraea (strain ATCC 11635 / DSM 40517 / JCM 4748 / NBRC 13426 / NCIMB 8594 / NRRL 2338): mtnD (A4FFQ4)
- Schizosaccharomyces pombe (strain 972 / ATCC 24843) (Fission yeast): adi1 (O94286)
- Sclerotinia sclerotiorum (strain ATCC 18683 / 1980 / Ss-1) (White mold) (Whetzelinia sclerotiorum): adi1 (A7E4S9)
- Serratia proteamaculans (strain 568): mtnD (A8GAB0)
- Sodalis glossinidius (strain morsitans): mtnD (Q2NWC7)
- Sorangium cellulosum (strain So ce56) (Polyangium cellulosum (strain So ce56)): mtnD (A9FCY0)
- Sorghum bicolor (Sorghum) (Sorghum vulgare): Sb01g021500 (C5X1F5)
- Stenotrophomonas maltophilia (strain K279a): mtnD (B2FPP3)
- Stenotrophomonas maltophilia (strain R551-3): mtnD (B4STR1)
- Streptomyces avermitilis (strain ATCC 31267 / DSM 46492 / JCM 5070 / NBRC 14893 / NCIMB 12804 / NRRL 8165 / MA-4680): mtnD (Q828K8)
- Stutzerimonas stutzeri (strain A1501) (Pseudomonas stutzeri): mtnD (A4VM82)
- Sulfurihydrogenibium sp. (strain YO3AOP1): mtnD (B2VAA3)
- Synechococcus elongatus (strain ATCC 33912 / PCC 7942 / FACHB-805) (Anacystis nidulans R2): mtnD (Q31QM9)
- Synechococcus sp. (strain ATCC 27144 / PCC 6301 / SAUG 1402/1) (Anacystis nidulans): mtnD (Q5N3L4)
- Synechococcus sp. (strain CC9311): mtnD (Q0ICL5)
- Synechococcus sp. (strain CC9605): mtnD (Q3AI20)
- Synechococcus sp. (strain CC9902): mtnD (Q3AZ58)
- Synechococcus sp. (strain RCC307): mtnD (A5GR53)
- Synechococcus sp. (strain WH7803): mtnD (A5GJ71)
- Trichodesmium erythraeum (strain IMS101): mtnD (Q111G3)
- Trichormus variabilis (strain ATCC 29413 / PCC 7937) (Anabaena variabilis): mtnD (Q3M546)
- Tuber melanosporum (strain Mel28) (Perigord black truffle): ADI1 (D5GE59)
- Vitis vinifera (Grape): VIT_05s0020g04070 (D7T737), VIT_05s0020g04080 (F6HDT7)
- Xanthomonas campestris pv. campestris (strain 8004): mtnD (Q4UU50)
- Xanthomonas campestris pv. campestris (strain ATCC 33913 / DSM 3586 / NCPPB 528 / LMG 568 / P 25): mtnD (Q8P9N4)
- Xanthomonas campestris pv. campestris (strain B100): mtnD (B0RSM4)
- Xanthomonas citri pv. citri (strain 306): mtnD (Q8PLG1)
- Xanthomonas euvesicatoria pv. vesicatoria (strain 85-10) (Xanthomonas campestris pv. vesicatoria): mtnD (Q3BUE7)
- Xanthomonas oryzae pv. oryzae (strain KACC10331 / KXO85): mtnD (Q5H0X9)
- Xanthomonas oryzae pv. oryzae (strain MAFF 311018): mtnD (Q2P3W5)
- Xanthomonas oryzae pv. oryzae (strain PXO99A): mtnD1 (B2SM83)
- Xenopus laevis (African clawed frog): adi1 (Q3B8C8)
- Xenopus tropicalis (Western clawed frog) (Silurana tropicalis): adi1 (Q6DIY2)
- Xylella fastidiosa (strain 9a5c): mtnD (Q9PBD4)
- Xylella fastidiosa (strain M12): mtnD (B0U3A5)
- Xylella fastidiosa (strain M23): mtnD (B2I5X3)
- Xylella fastidiosa (strain Temecula1 / ATCC 700964): mtnD (Q87C37)
- Yarrowia lipolytica (strain CLIB 122 / E 150) (Yeast) (Candida lipolytica): ADI1 (Q6CH03)
- Yersinia enterocolitica serotype O:8 / biotype 1B (strain NCTC 13174 / 8081): mtnD (A1JP10)
- Yersinia pestis (strain Pestoides F): mtnD (A4TPN0)
- Yersinia pestis bv. Antiqua (strain Angola): mtnD (A9R2Z6)
- Yersinia pseudotuberculosis serotype I (strain IP32953): mtnD (Q66E17)
- Yersinia pseudotuberculosis serotype IB (strain PB1/+): mtnD (B2K632)
- Yersinia pseudotuberculosis serotype O:1b (strain IP 31758): mtnD (A7FLL2)
- Yersinia pseudotuberculosis serotype O:3 (strain YPIII): mtnD (B1JIK4)

This is EC 1.13.11.53, acireductone dioxygenase (Ni(2+)-requiring).
Other names: 2-hydroxy-3-keto-5-thiomethylpent-1-ene dioxygenase; acireductone dioxygenase; ARD; E-2
Class: Oxidoreductases (EC 1.-.-.-) > Acting on single donors with incorporation of molecular oxygen (oxygenases). The oxygen incorporated need not be derived from O2 (EC 1.13.-.-) > With incorporation of two atoms of oxygen (EC 1.13.11.-)
Comments:
- If Fe(2+) is bound instead of Ni(2+), the reaction catalyzed by EC 1.13.11.54 occurs instead.
- The enzyme from Klebsiella oxytoca (formerly Klebsiella pneumoniae) ATCC 8724 is involved in the methionine salvage pathway.
